Source: MetaCyc pathway diagram

Processes:
1. coenzyme A + 2-oxoglutarate + NAD+ => CO2 + succinyl-CoA + NADH
   catalysed by: PdhD; 2-ketoglutarate dehydrogenase complex (2-oxoglutarate dehydrogenase complex, dihydrolipoamide succinyltransferase component, dihydrolipoyl dehydrogenase monomer, 2-oxoglutarate dehydrogenase E1 component); OGDH (SucA, Lpd, SucB)
2. ADP + succinyl-CoA + phosphate <=> ATP + coenzyme A + succinate
   catalysed by: succinyl-CoA synthetase (SucC, SucD) (needs or is activated by ADP, Mg2+); succinyl-CoA synthetase (SucD, SucC); succinyl-CoA synthetase; succinate-CoA ligase; succinyl-CoA synthetase (succinyl-CoA synthetase β subunit, succinyl-CoA synthetase α-2 subunit); (ADP-forming) succinyl-CoA ligase (succinyl-CoA ligase alpha subunit, (ADP-forming) succinyl-CoA ligase beta subunit); Succinyl-CoA ligase [ADP-forming] (SucC, SucD); succinyl-CoA synthetase (succinyl-CoA synthetase β subunit, succinyl-CoA synthetase α subunit); succinyl-CoA synthetase [mitochondrion]
3. an electron-transfer quinone + succinate => an electron-transfer quinol + fumarate
   catalysed by: SdhA [membrane]; succinate dehydrogenase complex (complex II subunit 6, complex II subunit 7, complex II subunit 8, complex II subunit 1, complex II subunit 3, complex II subunit 5, complex II subunit 2, complex II subunit 4) (needs or is activated by ATP [mitochondrial membrane part], UQH2 [mitochondrial membrane part]) (inhibited by oxaloacetate [mitochondrial membrane part], thenoyl trifluoro acetone [mitochondrial membrane part]); SDH (succinate dehydrogenase cytochrome b, succinate dehydrogenase flavoprotein, succinate dehydrogenase iron-sulfur protein subunit, succinate dehydrogenase membrane anchor subunit)
4. H2O + fumarate <=> (S)-malate
   catalysed by: fumarate hydratase; FumC; FumD; FumA (needs or is activated by a [4Fe-4S] iron-sulfur cluster) (inhibited by Hg2+, Zn2+, Ag+, Cd2+, superoxide, 2-hydroxy-3-nitropropionate); FumC (inhibited by tungstate, citrate); fumarase; fumarase (inhibited by meso-tartrate [mitochondrial matrix], ATP [mitochondrial matrix], NAD+ [mitochondrial matrix]); FumB (inhibited by superoxide); FumE
5. (S)-malate + an electron-transfer quinone [plasma membrane] => an electron-transfer quinol [plasma membrane] + oxaloacetate
   catalysed by: Mqo (needs or is activated by an L-1-phosphatidyl-sn-glycerol, 1-(3-sn-phosphatidyl)-sn-glycerol 3-phosphate, FAD, asolectin, a cardiolipin) (inhibited by ATP, AMP, NAD+, ADP)
6. NAD+ + (S)-malate <=> NADH + oxaloacetate + H+
   catalysed by: Mdh; malate dehydrogenase; malate dehydrogenase [mitochondrion]; cytosolic malate dehydrogenase; malate dehydrogenase (NAD) [chloroplast]; mitochondrial malate dehydrogenase [mitochondrial matrix]; malate dehydrogenase (NAD)
7. oxaloacetate + acetyl-CoA + H2O => coenzyme A + citrate + H+
   catalysed by: citrate synthase (mitochondrial) [mitochondrion]; YPR001W; GltA (needs or is activated by K+, acetyl-CoA) (inhibited by propanoyl-CoA, ATP, 2-oxoglutarate, NADH, oxaloacetate, NAD+, carboxymethyl-CoA); CitZ; citrate synthase; GltA; PrpC; AarA
8. citrate <=> cis-aconitate + H2O
   catalysed by: aconitase; YLR304C; Acn; AcnA; mitochondrial aconitate hydratase [mitochondrial matrix]; AcnB; IRP1
9. H2O + cis-aconitate <=> D-threo-isocitrate
   catalysed by: mitochondrial aconitate hydratase [mitochondrial matrix]; AcnA; YLR304C; aconitase; IRP1; AcnB; Acn
10. NADP+ + D-threo-isocitrate <=> NADPH + CO2 + 2-oxoglutarate
   catalysed by: Idh (needs or is activated by NADPH) (inhibited by oxaloacetate); NADP-dependent isocitrate dehydrogenase (inhibited by 2-oxoglutarate); mitochondrial NADP(+)-dependent isocitrate dehydrogenase; Rv3339c; Icd (needs or is activated by Mn2+) (inhibited by oxaloacetate, 3-oxalomalate, phenylglyoxal, phosphoenolpyruvate, glyoxylate); IDP; Icd; NADP+-dependent isocitrate dehydrogenase

The pathway described above is: TCA cycle I (prokaryotic)

Identifier: TCA
